Relations of Homo sapiens MAGEB18 in Comparative Toxicogenomics Database, through Pathway Commons

MAGEB18 is affected by benzo[a]pyrene [PMID 27901495]; cadmium atom [PMID 24376830].